Amitrole (part 2 of 2)
Rattus norvegicus, Comparative Toxicogenomics Database, MeSH D000640

- Ift122, Igf2r, Igfbp7, Il11, Il18bp, Il2rb, Il2rg, Il34, Ilk, Immt, Impa1, Impa2, Incenp, Inpp4a, Inpp4b, Inpp5d, Ints10, Ints2, Ints7, Ipo11, Ipo7, Iqgap1, Irf5, Isca1, Isca2, Isoc1, Itga1, Itga4, Itga5, Itga9, Itih3, Itm2b, Itpa, Itpripl2, Jagn1, Jmjd7, Jtb, Jund, Kansl2, Kat5, Kcne3, Kcnj16, Kcnk1, Kcnk13, Kctd10, Kctd3, Kctd5, Kctd6, Kdelr3, Kdm8, Kdr, Khsrp, Kif15, Kif18a, Kif20a, Kif20b, Kif5b, Kitlg, Klc2, Klf16, Klhdc7a, Kpnb1, Krcc1, Kremen1, Krt18, Krt76, Krt8, Krtcap2, Lad1, Lama4, Lama5, Lamb1, Lamp2, Lancl2, Lbp, Ldha, Ldlrad4, Letm1, Lgals1, Lgals8, Lilra5, Limk1, Lims1, Lix1l, Lmna, Loxl1, Loxl2, Lrba, Lrp10, Lrp6, Lrpprc, Lrrc32, Lrrc42, Lrrc59, Lrrc8c, Lrrfip1, Lsm2, Lsm3, Lsm4, Ltbr, Lxn, Ly6al, Ly96, Lyar, Lyc2, Lypla2, M6pr, Macroh2a1, Mad1l1, Mad2l1, Magoh, Mall, Mamdc4, Man2a1, Map2k1, Map2k2, Map4, Map7d1, Mapk3, Mapre1, Marcks, Marcksl1, Mark1, Mark3, Mars2, Mcam, Mcfd2, Mcm10, Mcm2, Mcm4, Mcm5, Mcm6, Mcts2, Mdh1, Mdh2, Med10, Mef2d, Meox1, Mest, Mfap5, Mfge8, Mfsd2a, Slc61a1, Mgat2, Mgmt, Mgst3, Micall2, Mindy4, Mipep, Mis18a (PMID 30047161)
- Mk1, Mllt3, Mlst8, Mlx, Mmp15, Mms22l, Morf4l2, Mpc1, Mpv17l2, Mpzl1, Mras, Mrc2, Mrpl10, Mrpl11, Mrpl12, Mrpl13, Mrpl14, Mrpl19, Mrpl22, Mrpl23, Mrpl24, Mrpl32, Mrpl37, Mrpl40, Mrpl41, Mrpl49, Mrpl50, Mrpl51, Mrpl53, Mrpl54, Mrpl55, Mrps12, Mrps17, Mrps21, Mrps23, Mrps25, Mrps34, Mrs2, Mrto4, Ms4a6bl1, Msh2, Msn, Mta2, Mtbp, Mtch2, Mthfd1, Mthfd2, Mto1, Mtpap, Mtpn, Mtx2, Mvd, Myct1, Myef2, Cops9, Myl12a, Myl12b, Myl9, Myo16, Myo19, Myo1b, Myo1d, Myo5c, Hemk2, Naa20, Naa38, Nadk, Naprt, Nbas, Ncapd2, Ncapg2, Ncaph, Ncbp1, Nceh1, Ncf4, Nck2, Nckap1, Ncstn, Ndc1, Ndc80, Ndfip2, Ndufa12, Ndufa5, Ndufab1, Ndufaf1, Ndufaf3, Ndufaf4, Ndufaf7, Ndufb5, Ndufb6, Ndufc2, Ndufs1, Ndufs3, Ndufs4, Ndufs6, Ndufs8, Nedd1, Nedd8, Nek2, Nenf, Nfkb2, Ngef, Nhp2, Nid1, Nid2, Nifk, Ninj1, Nipa2, Nipsnap3b, Nkain1, Nme1, Nme2, Nnt, Noa1, Noc4l, Nop58, Nos3, Nostrin, Notch4, Nr4a1, Nras, Nrm, Nrp1, Nrtn, Nsfl1c, Nsmce1, Nsmce4a, Nubp1, Nubp2, Nudcd2, Nudt13, Nup133, Nup155, Nup205, Nup35, Nup62, Nup93, Nusap1, Nutf2, Nxt1, Ola1, Olfml2a, Olfml2b, Olr1, Opa3, Orc1, Orc6, Ost4, Oxsr1, P4hb (PMID 30047161)
- Padi2, Pafah1b2, Pak1ip1, Pappa, Papss2, Paqr4, Pard6b, Parva, Pbdc1, Pbk, Pccb, Pcdh17, Pcdh18, Pcgf3, Pcmt1, Pcna, Pctp, Pdcd2l, Pde12, Pde1a, Pdgfrb, Pdhb, Pdhx, Pdia5, Pdia6, Pdlim7, Pdxk, Pdxp, Pdzd11, Pea15, Peli1, Pelp1, Pet100, Pex2, Pfkp, Pfn1, Pfn2, Pgam1, Pgam5, Pgk1, Pgm3, Phf19, Phgdh, Phpt1, Pigk, Pigt, Pigy, Pilra, Pip4k2a, Pitpna, Pla1a, Pla2g2d, Pla2g4a, Plac9, Plat, Plek2, Plekhb2, Plekhd1, Plekho1, Plk3, Pmepa1, Pmpca, Pmpcb, Pno1, Pnp, Podxl, Pold1, Pole, Pole3, Polr2g, Pomp, Pou3f1, Ppa1, Plpp1, Ppcs, Ppdpf, Ppil3, Ppme1, Ppp1r14b, Ppp1r2, Ppp1r35, Ppp2r1b, Ppp2r5c, Ppp4r1, Pprc1, Slc66a3, Praf2, Prdm1, Prdx3, Prdx4, Prdx5, Prep, Prepl, Prim2, Prkaca, Prkar1a, Cavin3, Prkch, Prkcz, Prpf4, Prpf40a, Prps2, Prr13, Prr7, Prrx1, Prss23, Psd, Psma1, Psma3, Psma3l, Psma4, Psma7, Psmb1, Psmb10, Psmb2, Psmb3, Psmb4, Psmc2, Psmc3ip, Psmd1, Psmd2, Psmd9, Psme1, Psme2, Ptbp3, Ptdss1, Ptges2, Ptges3, Ptgfrn, Ptgr2, Ptma, Ptms, Ptn, Ptpn1, Ptpn12, Ptpra, Ptprg, Ptprs, Ptrh2, Purb, Pvr, Qrich2, Qsox2, Rab11fip4, Rab13, Rab14, Rab17, Rab18, Rab1a, Rab31 (PMID 30047161)
- Rab35, Rab29, Rab8a, Rab8b, Rac1, Racgap1, Rad18, Rad21, Rad23b, Rae1, Rala, Ralb, Ramp3, Ran, Ranbp1, Ranbp6, Rap1gap2, Rapgef2, Rasd1, Rasip1, Rasl2-9, Raver1, Rbm19, Rbm28, Rbmx, Rbmx2, Rbp2, Rbp7, Rcc2, Rce1, Rcn1, Rdh10, Recql4, Reep3, Rell2, Rer1, Rexo2, Rfc2, Rfc4, Rgs5, Rhbdd2, Rhbdl2, Rheb, Rhoc, Ripk3, Ripply3, Rnaset2, Rnf126, Rnf183, Rnf220, Rnf7, Rnmt, Romo1, Rpa2, Rpa3, Rpia, Rpl7l1, Rpn1, Rpp21, Rps27l, Rps6ka1, Rps6ka3, Rragc, Rrbp1, Rrm1, Rrm2, Rrp1b, Rsph9, Rsrc1, Rtcb, Rtn4rl1, Ruvbl1, S100a10, S100a3, S100a4, S100a5, S100a6, S1pr1, Sae1, Samd4a, Samd4b, Sar1a, Sass6, Sat1, Scamp2, Scarb2, Scrib, Sdad1, Sdc1, Sdc3, Sdhb, Sdhd, Sec13, Sec14l1, Sec23a, Sec61g, Selenot, Sema3f, Sema6d, Sema7a, Senp3, Serf1, Serpinb7, Serpine2, Serpinh1, Setd6, Sez6, Sfn, Sfrp1, Sft2d1, Sfxn1, Sgk1, Sgpl1, Sh2b3, Sh3gl3, Shc1, Shc3, Sem1, Shkbp1, Shmt2, Sin3b, Sipa1, Sipa1l2, Ska1, Skap2, Slc11a2, Slc12a2, Slc16a13, Slc20a2, Slc22a7, Slc25a10, Slc25a13, Slc25a24, Slc25a25, Slc25a29, Slc25a5-ps11, Slc29a1, Slc31a2, Slc35a3, Slc35a4, Slc35b2, Slc35b4, Slc35d1, Slc37a2, Slc37a3, Slc39a10, Slc39a6, Slc39a8, Slc45a4, Slc52a2 (PMID 30047161)
- Slc5a6, Slc5a8, Slc6a6, Slc7a1, Slirp, Slit1, Slx4, Smap1, Smc4, Smco4, Smdt1, Smurf1, Snai1, Snap23, Snapc1, Sncb, Snrnp27, Snrpa, Snrpb, Snrpd3, Snx3, Sod3, Sord, Sox7, Spc25, Spcs3, Spdl1, Spart, Spink8, Spn, Spns2, Spry4, Spryd3, Spryd7, Spsb4, Sptssa, Sqle, Srd5a3, Srm, Srp19, Srp9, Srpx2, Srsf1, Srsf10, Ssr1, Ssr2, Ssr3, Ssr4, Ssu72, Ssx2ip, St14, St6galnac3, St7, Stac, Stag3, Stard3nl, Stard4, Steap1, Stimate, Stk38l, Stmn1, Strada, Strap, Strip1, Stt3b, Sulf2, Sult1b1, Sumo2, Syde1, Taf13, Taf9, Tagln, Tagln2, Tardbp, Tars1, Tas1r1, Tax1bp3, Tafazzin, Tbc1d31, Tbx2, Tbxa2r, Tceal8, Tcn2, Tcp1, Tdrd7, Ten1, Tfb1m, Tgfb1, Tgfbr1, Tgif2, Tgm2, Thbs4, Ticam1, Ticrr, Timm17a, Timm23, Timm8b, Timmdc1, Timp1, Tlr4, Tm9sf1, Tm9sf2, Tmed4, Tmed5, Tmed6, Tmed7, Tmem120a, Tmem120b, Tmem123, Tmem129, Tmem134, Tmem135, Tmem138, Tmem150c, Tmem151a, Tmem165, Tmem181, Tmem183a, Tmem184b, Peds1, Tmem204, Tmem208, Tmem209, Tmem40, Tmem50a, Tmem54, Tmem65, Tmem88, Tmem9, Tmem97, Tmem9b, Tmsb10, Tmsb4x, Tmtc4, Tnfaip1, Tnfaip2, Tnfaip8l1, Tnfrsf12a, Tnfrsf22, Tnik, Cnot12, Tnnt2, Tomm7, Tonsl, Tor4a, Tp53inp2, Tpbgl, Tpd52l1, Tpgs2, Tpm2 (PMID 30047161)
- Tpm3, Tpm4, Tpmt, Tprg1l, Tprn, Tpst2, Trabd2b, Traf4, Trak2, Tram1, Trap1, Trappc3, Trappc6b, Trem2, Trim26, Trim59, Trmt10a, Trmt61a, Trpc6, Trpv4, Trpv6, Tsc22d1, Tsfm, Tspan11, Tspan12, Tspan13, Tspan15, Tspan18, Tspan5, Tspan9, Ttc19, Ttc7b, Ttc9, Ttyh2, Ttyh3, Tuba3a, Tubb2a, Tubb5, Tubb6, Tubg1, Tusc3, Twf1, Txlna, Txnl1, Tyms, Tyro3, Tyrobp, Uaca, Uap1l1, Uba1, Uba3, Uba5, Ube2c, Ube2d3, Ube2d2b, Ube2e3, Ube2i, Ube2l6, Ube2z, Ube3c, Ubfd1, Ubqln1, Ubtd1, Ucp2, Upp1, Uqcc2, Uqcc5, Uqcr10, Uso1, Usp14, Usp15, Uxs1, Uxt, Vangl1, Vash2, Vasp, Vat1, Vcl, Vdac2, Vdac3, Vim, Vmp1, Vom1r40, Vom1r54, Vom1r57, Vps25, Vps29, Vps37b, Vta1, Vwa1, Ints14, Vwf, Wars1, Bud23, Wdr1, Wdr26, Wdr4, Skic8, Wdr72, Wdr77, Wfdc2, Wfdc3, Ccn5, Wnk1, Wnt1, Wnt5a, Wscd1, Wwtr1, Xkr5, Xpo5, Xpot, Xrcc5, Yaf2, Ybx1, Yif1a, Ykt6, Yrdc, Ythdf2, Ywhag, Ywhah, Ywhaq, Ywhaz, Zbtb8b, Tut7, Zdhhc16, Zdhhc18, Zdhhc2, Zdhhc23, Zfand2a, Zfp280b, Zfp367, Zfp407, Zfp592, Zfp706, Zgpat, Zmat2, Zmat3 (PMID 30047161)
- Actn2, Angptl4, Arf2, Arl3, Ate1, Aurkb, Baat, Calb2, Calml4, Capsl, Drc12, Cd200, Cpne8, Crip2, Dcn, Dctpp1, Drc1, Dynlrb2, Elmo1, Emc2, Enkur, Fabp7, Fezf2, Fndc3a, Fxyd6, Gap43, Gfra1, Gpnmb, Gsta4, Hap1, Hapln1, Haus8, Htr2c, Htr3a, Ifitm3, Ift74, Impact, Kpna2, Lhfpl5, Lrrc23, Maged2, Mical1, Mt2, Naprt, Nnmt, Nppa, Nrsn2, Ntf3, Ociad2, Odf2, Pafah1b3, Palmd, Pcp4, Pdik1l, Pnck, Pnisr, Ppig, Prc1, Prmt2, Psmg2, Rit2, Rpf1, Rsph1, Rxrg, Scfd1, Slc38a5, Slc7a3, Spag6l, Syt17, Tipin, Tmem35a, Tmsb15b2, Triqk, Ubxn11, Ugdh, Vps36, Zcchc12 (PMID 38685447)
- Tg (PMID 20937625)

Amitrole affects the activity of protein:
- Cat, Ngf (PMID 15935206)
- App (PMID 16204253)

Amitrole results in decreased activity of protein:
- Cat (PMID 10468195)
- Endog (PMID 16407272)
- Tpo (PMID 20937625)

Amitrole results in decreased secretion of protein:
- Tg (PMID 20937625)

Amitrole results in decreased susceptibility to protein:
- Tnf (PMID 12775721)

Amitrole results in increased expression of protein:
- Tshb (PMID 34757178)

Interactions in context:
- Amitrole promotes the reaction [Sodium Chloride, Dietary results in increased expression of ACE protein] (PMID 25891026)
- Amitrole promotes the reaction [AGT protein results in increased degradation of NFKBIA protein] (PMID 10712386)
- Amitrole affects the reaction [Ethanol affects the expression of CAT protein] (PMID 31550440)
- Amitrole affects the reaction [[lead acetate results in increased abundance of Lead] affects the reaction [Ethanol affects the expression of CAT protein]] (PMID 31550440)
- Amitrole affects the reaction [[lead acetate results in increased abundance of Lead] which affects the expression of CAT protein] (PMID 31550440)
- Amitrole inhibits the reaction [pirinixic acid results in increased activity of CAT protein] (PMID 16204253)
- [Amitrole results in decreased activity of CAT protein] which results in decreased susceptibility to BMS 191095 (PMID 18212794)
- Amitrole promotes the reaction [Sodium Chloride, Dietary results in increased expression of CYBB protein] (PMID 25891026)
- Amitrole inhibits the reaction [Phenobarbital results in increased expression of CYP2B1 mRNA] (PMID 11353799, 14722249)
- Amitrole promotes the reaction [Sodium Chloride, Dietary results in decreased expression of GAD1 protein] (PMID 25891026)
- Amitrole inhibits the reaction [cobaltous chloride results in increased expression of GSTA1 mRNA] (PMID 25820916)
- Amitrole inhibits the reaction [cobaltous chloride results in increased expression of GSTA1 protein] (PMID 25820916)
- Amitrole inhibits the reaction [cobaltous chloride results in increased expression of HMOX1 mRNA] (PMID 25820916)
- Amitrole inhibits the reaction [cobaltous chloride results in increased expression of HMOX1 protein] (PMID 25820916)
- Amitrole promotes the reaction [Sodium Chloride, Dietary results in decreased expression of IL10 protein] (PMID 25891026)
- Amitrole promotes the reaction [Sodium Chloride, Dietary results in increased expression of IL1B protein] (PMID 25891026)
- Amitrole promotes the reaction [Sodium Chloride, Dietary results in increased expression of NOX4 protein] (PMID 25891026)
- Amitrole promotes the reaction [Sodium Chloride, Dietary results in increased expression of TH protein] (PMID 25891026)

Effects on cell and tissue processes:
- Amitrole inhibits the reaction [cobaltous chloride results in increased cell death], in Organ of Corti, Hair Cells, Auditory (PMID 25820916)
- Amitrole promotes the reaction [Amodiaquine results in increased cell death], in Hepatocytes, Cells (PMID 19059302)
- Amitrole inhibits the reaction [[[lead acetate results in increased abundance of Lead] which results in increased drinking behavior] which results in increased uptake of Ethanol] (PMID 31550440)
- Amitrole results in decreased hydrogen peroxide catabolic process, in Liver, Mitochondria (PMID 20558743)
- Amitrole results in increased locomotion involved in locomotory behavior (PMID 34757178)
- Amitrole promotes the reaction [Glyoxal results in increased positive regulation of cell death], in Hepatocytes, Cells, Cultured (PMID 25446858)
- Amitrole promotes the reaction [Paraquat results in increased positive regulation of cell death], in PC12 Cells (PMID 26598004)
- Amitrole promotes the reaction [Pyruvaldehyde results in increased positive regulation of cell death], in Hepatocytes, Cells, Cultured (PMID 25446858)
- caffeic acid inhibits the reaction [Amitrole promotes the reaction [Glyoxal results in increased positive regulation of cell death]], in Hepatocytes, Cells, Cultured (PMID 25446858)
- caffeic acid inhibits the reaction [Amitrole promotes the reaction [Pyruvaldehyde results in increased positive regulation of cell death]], in Hepatocytes, Cells, Cultured (PMID 25446858)
- ethyl ferulate inhibits the reaction [Amitrole promotes the reaction [Glyoxal results in increased positive regulation of cell death]], in Hepatocytes, Cells, Cultured (PMID 25446858)
- ethyl ferulate inhibits the reaction [Amitrole promotes the reaction [Pyruvaldehyde results in increased positive regulation of cell death]], in Hepatocytes, Cells, Cultured (PMID 25446858)
- ferulaldehyde inhibits the reaction [Amitrole promotes the reaction [Glyoxal results in increased positive regulation of cell death]], in Hepatocytes, Cells, Cultured (PMID 25446858)
- ferulaldehyde inhibits the reaction [Amitrole promotes the reaction [Pyruvaldehyde results in increased positive regulation of cell death]], in Hepatocytes, Cells, Cultured (PMID 25446858)
- ferulic acid inhibits the reaction [Amitrole promotes the reaction [Glyoxal results in increased positive regulation of cell death]], in Hepatocytes, Cells, Cultured (PMID 25446858)
- ferulic acid inhibits the reaction [Amitrole promotes the reaction [Pyruvaldehyde results in increased positive regulation of cell death]], in Hepatocytes, Cells, Cultured (PMID 25446858)
- methyl ferulate inhibits the reaction [Amitrole promotes the reaction [Glyoxal results in increased positive regulation of cell death]], in Hepatocytes, Cells, Cultured (PMID 25446858)
- methyl ferulate inhibits the reaction [Amitrole promotes the reaction [Pyruvaldehyde results in increased positive regulation of cell death]], in Hepatocytes, Cells, Cultured (PMID 25446858)
- p-coumaric acid inhibits the reaction [Amitrole promotes the reaction [Glyoxal results in increased positive regulation of cell death]], in Hepatocytes, Cells, Cultured (PMID 25446858)
- p-coumaric acid inhibits the reaction [Amitrole promotes the reaction [Pyruvaldehyde results in increased positive regulation of cell death]], in Hepatocytes, Cells, Cultured (PMID 25446858)
- Amitrole promotes the reaction [Glyoxal results in decreased positive regulation of mitochondrial membrane potential], in Hepatocytes, Cells, Cultured (PMID 25446858)
- Amitrole promotes the reaction [Pyruvaldehyde results in decreased positive regulation of mitochondrial membrane potential], in Hepatocytes, Cells, Cultured (PMID 25446858)
- caffeic acid inhibits the reaction [Amitrole promotes the reaction [Glyoxal results in decreased positive regulation of mitochondrial membrane potential]], in Hepatocytes, Cells, Cultured (PMID 25446858)
- caffeic acid inhibits the reaction [Amitrole promotes the reaction [Pyruvaldehyde results in decreased positive regulation of mitochondrial membrane potential]], in Hepatocytes, Cells, Cultured (PMID 25446858)
- ethyl ferulate inhibits the reaction [Amitrole promotes the reaction [Glyoxal results in decreased positive regulation of mitochondrial membrane potential]], in Hepatocytes, Cells, Cultured (PMID 25446858)
- ethyl ferulate inhibits the reaction [Amitrole promotes the reaction [Pyruvaldehyde results in decreased positive regulation of mitochondrial membrane potential]], in Hepatocytes, Cells, Cultured (PMID 25446858)
- ferulaldehyde inhibits the reaction [Amitrole promotes the reaction [Glyoxal results in decreased positive regulation of mitochondrial membrane potential]], in Hepatocytes, Cells, Cultured (PMID 25446858)
- ferulaldehyde inhibits the reaction [Amitrole promotes the reaction [Pyruvaldehyde results in decreased positive regulation of mitochondrial membrane potential]], in Hepatocytes, Cells, Cultured (PMID 25446858)
- ferulic acid inhibits the reaction [Amitrole promotes the reaction [Glyoxal results in decreased positive regulation of mitochondrial membrane potential]], in Hepatocytes, Cells, Cultured (PMID 25446858)
- ferulic acid inhibits the reaction [Amitrole promotes the reaction [Pyruvaldehyde results in decreased positive regulation of mitochondrial membrane potential]], in Hepatocytes, Cells, Cultured (PMID 25446858)
- methyl ferulate inhibits the reaction [Amitrole promotes the reaction [Glyoxal results in decreased positive regulation of mitochondrial membrane potential]], in Hepatocytes, Cells, Cultured (PMID 25446858)
- methyl ferulate inhibits the reaction [Amitrole promotes the reaction [Pyruvaldehyde results in decreased positive regulation of mitochondrial membrane potential]], in Hepatocytes, Cells, Cultured (PMID 25446858)
- p-coumaric acid inhibits the reaction [Amitrole promotes the reaction [Glyoxal results in decreased positive regulation of mitochondrial membrane potential]], in Hepatocytes, Cells, Cultured (PMID 25446858)
- p-coumaric acid inhibits the reaction [Amitrole promotes the reaction [Pyruvaldehyde results in decreased positive regulation of mitochondrial membrane potential]], in Hepatocytes, Cells, Cultured (PMID 25446858)
- Amitrole promotes the reaction [Glyoxal results in increased positive regulation of reactive oxygen species biosynthetic process], in Hepatocytes, Cells, Cultured (PMID 25446858)
- Amitrole promotes the reaction [Pyruvaldehyde results in increased positive regulation of reactive oxygen species biosynthetic process], in Hepatocytes, Cells, Cultured (PMID 25446858)
- caffeic acid inhibits the reaction [Amitrole promotes the reaction [Glyoxal results in increased positive regulation of reactive oxygen species biosynthetic process]], in Hepatocytes, Cells, Cultured (PMID 25446858)
- caffeic acid inhibits the reaction [Amitrole promotes the reaction [Pyruvaldehyde results in increased positive regulation of reactive oxygen species biosynthetic process]], in Hepatocytes, Cells, Cultured (PMID 25446858)
- ethyl ferulate inhibits the reaction [Amitrole promotes the reaction [Glyoxal results in increased positive regulation of reactive oxygen species biosynthetic process]], in Hepatocytes, Cells, Cultured (PMID 25446858)
- ethyl ferulate inhibits the reaction [Amitrole promotes the reaction [Pyruvaldehyde results in increased positive regulation of reactive oxygen species biosynthetic process]], in Hepatocytes, Cells, Cultured (PMID 25446858)
- ferulaldehyde inhibits the reaction [Amitrole promotes the reaction [Glyoxal results in increased positive regulation of reactive oxygen species biosynthetic process]], in Hepatocytes, Cells, Cultured (PMID 25446858)
- ferulaldehyde inhibits the reaction [Amitrole promotes the reaction [Pyruvaldehyde results in increased positive regulation of reactive oxygen species biosynthetic process]], in Hepatocytes, Cells, Cultured (PMID 25446858)
- ferulic acid inhibits the reaction [Amitrole promotes the reaction [Glyoxal results in increased positive regulation of reactive oxygen species biosynthetic process]], in Hepatocytes, Cells, Cultured (PMID 25446858)
- ferulic acid inhibits the reaction [Amitrole promotes the reaction [Pyruvaldehyde results in increased positive regulation of reactive oxygen species biosynthetic process]], in Hepatocytes, Cells, Cultured (PMID 25446858)
- methyl ferulate inhibits the reaction [Amitrole promotes the reaction [Glyoxal results in increased positive regulation of reactive oxygen species biosynthetic process]], in Hepatocytes, Cells, Cultured (PMID 25446858)
- methyl ferulate inhibits the reaction [Amitrole promotes the reaction [Pyruvaldehyde results in increased positive regulation of reactive oxygen species biosynthetic process]], in Hepatocytes, Cells, Cultured (PMID 25446858)
- p-coumaric acid inhibits the reaction [Amitrole promotes the reaction [Glyoxal results in increased positive regulation of reactive oxygen species biosynthetic process]], in Hepatocytes, Cells, Cultured (PMID 25446858)
- p-coumaric acid inhibits the reaction [Amitrole promotes the reaction [Pyruvaldehyde results in increased positive regulation of reactive oxygen species biosynthetic process]], in Hepatocytes, Cells, Cultured (PMID 25446858)
- Amitrole promotes the reaction [Glyoxal results in increased protein oxidation], in Hepatocytes, Cells, Cultured (PMID 25446858)
- Amitrole promotes the reaction [Pyruvaldehyde results in increased protein oxidation], in Hepatocytes, Cells, Cultured (PMID 25446858)
- Amitrole results in decreased regulation of blood pressure, in Cardiovascular System (PMID 9880127)
- Amitrole promotes the reaction [tert-Butylhydroperoxide results in increased response to oxidative stress], in Testis (PMID 12423650)
- Amitrole affects thyroid hormone metabolic process, in Serum (PMID 34757178)
- [Amitrole affects thyroid hormone metabolic process] which results in decreased abundance of Thyroxine, in Serum (PMID 34757178)
- [Amitrole affects thyroid hormone metabolic process] which results in decreased abundance of Triiodothyronine, in Serum (PMID 34757178)
